Pathway figure: Wnt signaling pathways
Paper: Wnt Signaling in Leukemia and Its Bone Marrow Microenvironment. Yongsheng Ruan, et al. Int J Mol Sci. 2020 Sep;21(17):6247. PMC7503842, F1
Candidate Homo sapiens genes, from OCR of the figure and alias matching: CTNNB1, LRP6, LRP5, GSK3B, APC, RHOA, RAC1, NLK, JUN

Caption: Wnt signaling pathways. Canonical Wnt–β-catenin pathway: (A) In the absence of Wnt (off state), the formation of the destruction complex, adenomatous polyposis coli (APC)–Axin–CK1α– glycogen synthase kinase 3β (GSK-3β) promotes β-catenin phosphorylation and degradation through the proteasome pathway. (B) In the presence of Wnt–Frizzled (Fzd) receptor interaction (on state) in association with the lipoprotein-receptor-related protein 5/6 (LRP5/6) coreceptor, the destruction complex is dissembled with promotion of β-catenin stabilization and nuclear translocation, triggering the expression of downstream Wnt target genes. Noncanonical Wnt pathways interact with Fzd and other coreceptors to recruit a disheveled segment polarity protein (Dvl). (C) In the Wnt–planar cell polarity (PCP) pathway, Dvl activates the small GTPases RhoA and RAC1, resulting in activating c-Jun N-terminal kinase (JNK). (D) Sidewise in the Wnt–Ca2+pathway, activated phospholipase C (PLC) results in a cytosolic calcium flux, which, in turn, through several intermediate steps, promotes the nuclear factor of the activated T-cell (NFAT) transcription. ↓= Activation; ⊥ = Inhibition.
